Complex: CARD-BCL10-MALT1 complex, CARD9 variant
Organism: Homo sapiens
Complex Portal accession: CPX-8881
Also called: CARD protein-BCL-10-MALT1 signalosome complex; CBM complex

Scaffolding platform that bridges T- and B-cell receptor proximal signaling to the canonical I-kappa-B kinase, NF-kappa-B and JNK pathway in lymphocytes thus triggering the adaptive immune response in lymphocytes and lymphoma cells. Activation of the CARD protein results in its interaction with BCL10 and facilitates its forming of large macromolecular filaments, providing a large scaffold for binding and activation of MALT1, which is the enzymatic caspase-like subunit of the complex. This results in the further downstream activation of a variety of effector molecules. CARD9 expression is restricted to myeloid cells.

Properties: The CARD protein acts as a molecular seed inducing BCL10-MALT1 helical filament formation. The C-terminal of MALT1 protrudes from the filament core and binds mediator proteins.

Gene Ontology: CBM complex (GO:0032449); regulation of canonical NF-kappaB signal transduction (GO:0043122)

Components:
BCL10 (B-cell lymphoma/leukemia 10, UniProt O95999)
CARD9 (Caspase recruitment domain-containing protein 9, UniProt Q9H257)
MALT1 (Mucosa-associated lymphoid tissue lymphoma translocation protein 1, UniProt Q9UDY8)

EC: 3.4.22.-
PDB structures: 8CZO, 6GK2
EMDB maps: EMD-27100, EMD-0013
hu.MAP: huMAP3_05700.1
Evidence: physical interaction evidence used in manual assertion (ECO:0000353); intact:EBI-6262895
References: PMID 35432375, PMID 35981904, PMID 30467369